enabled by pdgfaa Drer
Organism: Danio rerio
Type: Gene Ontology causal activity model

Activities:
1. activity of pdgfaa [mutant phenotype: PMID 31974005]
   part of: angiogenesis [PMID 31974005]

2. activity of pdgfab [mutant phenotype: PMID 31974005]
   part of: angiogenesis [PMID 31974005]

Gene products: pdgfaa, pdgfab